Drug: Arbaprostil (USAN/INN)
KEGG drug D02975

Properties:
Formula: C21H34O5
Exact mass: 366.2406
Mol weight: 366.49

Efficacy:
Antisecretory (gastric acid)

Targets:
PTGER2

Pathways of the targets:
Neuroactive ligand-receptor interaction (hsa04080)
Inflammatory mediator regulation of TRP channels (hsa04750)

Classification:
Target-based classification of drugs > G Protein-coupled receptors > Rhodopsin family > Prostaglandin > PTGER2

Comment:
Prostaglandin derivative

Cross-references:
CAS: 55028-70-1
PubChem: 17397132
LigandBox: D02975
NIKKAJI: J13.115F
